# Cytochrome c N6-methyl-L-lysine
KEGG compound C04061

[Properties]
* Formula: C8H15N3O2R2

[Reactions]
* S-Adenosyl-L-methionine + Cytochrome c L-lysine <=> S-Adenosyl-L-homocysteine + Cytochrome c N6-methyl-L-lysine (R04145, EC 2.1.1.59)

[Comment]
* Generic compound in reaction hierarchy

[Cross-references]
* PubChem: 6758
